MNXR131260: reaction in the MetaNetX namespace

Reaction: L-galactose 1-phosphate (MNXM1108457) + GDP-alpha-D-glucose (MNXM731345) = D-glucopyranose 1-phosphate (MNXM1364212) + 2 H(+) (MNXM1) + GDP-beta-L-galactose (MNXM728364)
Mass and charge balanced.
EC numbers: 2.7.7

The same reaction in each source database:
- SABIO-RK 12364: D-Glucose 1-phosphate + GDP-L-galactose = GDP-D-glucose + L-Galactose 1-phosphate
